Increase, Mucin production
Key event 962, AOP-Wiki

Level of organisation: Cellular
Cell type: goblet cell
Organ: lung
Component: process gene expression (GO:0010467), object mucin-5AC (PR:000031343), action increased
Component: process translation (GO:0006412), object mucin-5AC (PR:000031343), action increased
Upstream events: Activation, EGFR; Increase, goblet cell number
Downstream events: Decrease, Lung function
Taxa (evidence): human (high), mouse (high), rat (high)
Life stages: Adult (high)
Sex: Mixed (high)

Part of:
- EGFR Activation Leading to Decreased Lung Function (AOP 148, as key event)

How it works:
Mucins are a family of highly glycosylated proteins produced by epithelial tissues and constitute major macromolecular components of mucus which protects epithelium from chemical and mechanical damage (Dhanisha et al., 2018). Mucin production in healthy airway provides an important role in trapping and removing bacterial and viral pathogens and particulates. Similarly, mucus layer in the intestinal epithelium provides first line of defense against physical and chemical hazards, notably ingested food and bacteria (Kim and Ho, 2010). In airways, major gel-forming secreted mucins MUC5AC and MUC5B are primarily involved in defensive function. MUC2 is the major intestinal mucin but is also expressed in the airway epithelium, and MUC19 is the major mucin in salivary glands (Lillehoj et al., 2013). Specialized mucin-producing goblet cells increase mucin production in respiratory tract in response to various irritants and stressors (Rogers, 2003). Many stressors specifically induce mucin mRNA and protein production through activation of the epidermal growth factor receptor (EGFR) pathway (Nadel, 2013). However, other signaling pathways, not necessarily requiring EGFR activation, via STAT6, FOXA2 and SPDEF have also been implicated in mucin overexpression (Turner and Jones, 2009). 
Evidence for Perturbation by Stressor
Various stressors such as cigarette smoke (Shao et al., 2004, Takeyama et al., 2001), reactive oxygen species (Yu et al., 2011, Casalino-Matsuda et al., 2009), phorbol 12-myristate 13-acetate (PMA) (Hewson et al., 2004), 2,3,7,8-tetrachlorodibenzodioxin (TCDD) (Lee et al., 2011), ozone (Wagner et al., 2003), fine particulate matter (Val et al., 2012), allergens such as ovalbumin (Song et al., 2016), as well as bacteria and viruses (Dohrman et al., 1998, Hao et al., 2014, Zhu et al., 2009) increase mucin production in respiratory airways. Wide range of inflammatory cytokines such as interleukin (IL) 1B, IL4, IL6, IL9, IL13, TNF, induce mucin production in different tissues, including respiratory and intestinal epithelium (Linden et al., 2008). Injection of the urban particulate matter into the middle ear cavity of rats increased MUC5AC and MUC5B expression in the middle ear mucosa (Park et al., 2014). Bacterial lipopolysaccharide (LPS) induced mucin expression in human intrahepatic biliary epithelial cells (HIBECs), colon adenocarcinoma cell line HT29, etc (Liu et al., 2013, Smirnova et al., 2003).

How it is measured or detected:
In the literature, increased mucin production is frequently equated with increased MUC5AC mRNA and protein expression and less frequently with changes in MUC5B, MUC2 mRNA and protein levels. Due to high molecular weight and extensive glycosylated nature of mucins, conventional polyacrylamide gel-based protein analytic approaches can be challenging for mucin measurements (Kesimer and Sheehan, 2012). Strategies and methods for measuring airway mucins are thoroughly described in a review by Atanasova and Reznikov (Atanasova and Reznikov, 2019). Below we list the methods commonly used for mucin production detection and measurement.
-
Alterations in mucin genes (MUC5AC, MUC5B) expression in cell and tissue lysates are commonly assessed by RT-PCR or RT-qPCR (Yu et al., 2011, Shao et al., 2004, Lee et al., 2011, Wagner et al., 2003, Hao et al., 2014, Zhu et al., 2009, Val et al., 2012). For absolute quantification of MUC5AC and MUC5B transcript copy numbers droplet digital PCR can be performed (Okuda et al., 2019).
-
In situ hybridization is used in some studies for mucin (MUC5AC, MUC5B, MUC2) mRNA quantification (Takeyama et al., 2001, Dohrman et al., 1998, Okuda et al., 2019).
-
For mucin mRNA detection and quantification RNase protection assay (RPA) is also used (Dohrman et al., 1998).
-
Northern blot of mucin mRNAs can also be applied for mucin gene expression measurement (Chen et al., 2006, Zuhdi Alimam et al., 2000).
-
In addition, assessment of mucin gene promoter activity by reporter gene expression (e.g. luciferase assay) allows assumptions on mucin expression levels (Chen et al., 2006).
-
Changes in mucin protein levels can be detected by Western blot in cell and tissue lysates using suitable antibodies (Lee et al., 2011, Okuda et al., 2019, Ramsey et al., 2016).
-
As a quick alternative to Western blot, dot-blot /slot-blot assay can be performed (Thornton et al., 1989).
-
Secreted mucin protein levels can be detected and quantified by Enzyme-Linked Immunosorbent Assay (ELISA) (Yu et al., 2011, Shao et al., 2004, Wagner et al., 2003, Dohrman et al., 1998, Song et al., 2016). ELISA method description for detection and quantification of mucin molecules can be found in the article from Steiger and colleagues (Steiger et al., 1994).
-
Analytical techniques such as immunocyto/histochemistry/immunofluorescence in cytological preparations or histological tissue sections with an appropriate antibody are also common methods of mucin protein level quantification (Zhu et al., 2009, Okuda et al., 2019). For immunofluorescent assays fluorescent dyes such as fluorescein isothiocyanate, Alexa488, Alexa555 are applied with subsequent visualization (e.g. confocal laser scanning or fluorescence microscopy) (Yu et al., 2011, Casalino-Matsuda et al., 2009, Val et al., 2012).
-
Immunoassay of MUC5AC protein is also used as mucin protein detection method, as described in the study of Takeyama and colleagues (Takeyama et al., 2001).
-
MUC5AC positive cell number determination through flow cytometry is another method for comparing and quantifying stressor-treated samples to control samples (Val et al., 2012).
-
For in vivo studies and clinical samples, an experienced pathologist may judge the presence and severity of mucin production on histological tissue sections stained with hematoxylin/eosin and Alcian blue and/or periodic acid Schiff stains (Song et al., 2016, Atanasova and Reznikov, 2019, Okuda et al., 2019).
-
Mass spectrometric approaches could be utilized for targeted identification of mucins and their quantification in cell and tissue samples (Kesimer and Sheehan, 2012).

Taxonomic applicability:
Evidence in support of this KE derives from in vitro studies with human cell systems (Casalino-Matsuda et al., 2009, Dohrman et al., 1998, Hao et al., 2014, Hewson et al., 2004, Lee et al., 2011, Val et al., 2012, Zhu et al., 2009), while corroborating in vivo evidence comes from studies in rodents (mouse or rat) (Hao et al., 2014, Song et al., 2016, Takeyama et al., 2001, Wagner et al., 2003).

References:
ATANASOVA, K. R. & REZNIKOV, L. R. 2019. Strategies for measuring airway mucus and mucins. Respir Res, 20, 261.
CASALINO-MATSUDA, S. M., MONZON, M. E., DAY, A. J. & FORTEZA, R. M. 2009. Hyaluronan fragments/CD44 mediate oxidative stress-induced MUC5B up-regulation in airway epithelium. Am J Respir Cell Mol Biol, 40, 277-85.
CHEN, Y., NICKOLA, T. J., DIFRONZO, N. L., COLBERG-POLEY, A. M. & ROSE, M. C. 2006. Dexamethasone-mediated repression of MUC5AC gene expression in human lung epithelial cells. Am J Respir Cell Mol Biol, 34, 338-47.
DHANISHA, S. S., GURUVAYOORAPPAN, C., DRISHYA, S. & ABEESH, P. 2018. Mucins: Structural diversity, biosynthesis, its role in pathogenesis and as possible therapeutic targets. Crit Rev Oncol Hematol, 122, 98-122.
DOHRMAN, A., MIYATA, S., GALLUP, M., LI, J. D., CHAPELIN, C., COSTE, A., ESCUDIER, E., NADEL, J. & BASBAUM, C. 1998. Mucin gene (MUC 2 and MUC 5AC) upregulation by Gram-positive and Gram-negative bacteria. Biochim Biophys Acta, 1406, 251-9.
HAO, Y., KUANG, Z., JING, J., MIAO, J., MEI, L. Y., LEE, R. J., KIM, S., CHOE, S., KRAUSE, D. C. & LAU, G. W. 2014. Mycoplasma pneumoniae modulates STAT3-STAT6/EGFR-FOXA2 signaling to induce overexpression of airway mucins. Infect Immun, 82, 5246-55.
HEWSON, C. A., EDBROOKE, M. R. & JOHNSTON, S. L. 2004. PMA induces the MUC5AC respiratory mucin in human bronchial epithelial cells, via PKC, EGF/TGF-alpha, Ras/Raf, MEK, ERK and Sp1-dependent mechanisms. J Mol Biol, 344, 683-95.
KESIMER, M. & SHEEHAN, J. K. 2012. Mass spectrometric analysis of mucin core proteins. Methods Mol Biol, 842, 67-79.
KIM, Y. S. & HO, S. B. 2010. Intestinal goblet cells and mucins in health and disease: recent insights and progress. Curr Gastroenterol Rep, 12, 319-30.
LEE, Y. C., OSLUND, K. L., THAI, P., VELICHKO, S., FUJISAWA, T., DUONG, T., DENISON, M. S. & WU, R. 2011. 2,3,7,8-Tetrachlorodibenzo-p-dioxin-induced MUC5AC expression: aryl hydrocarbon receptor-independent/EGFR/ERK/p38-dependent SP1-based transcription. Am J Respir Cell Mol Biol, 45, 270-6.
LILLEHOJ, E. P., KATO, K., LU, W. & KIM, K. C. 2013. Cellular and molecular biology of airway mucins. Int Rev Cell Mol Biol, 303, 139-202.
LINDEN, S. K., SUTTON, P., KARLSSON, N. G., KOROLIK, V. & MCGUCKIN, M. A. 2008. Mucins in the mucosal barrier to infection. Mucosal Immunol, 1, 183-97.
LIU, Z., TIAN, F., FENG, X., HE, Y., JIANG, P., LI, J., GUO, F., ZHAO, X., CHANG, H. & WANG, S. 2013. LPS increases MUC5AC by TACE/TGF-α/EGFR pathway in human intrahepatic biliary epithelial cell. Biomed Res Int, 2013, 165715.
OKUDA, K., CHEN, G., SUBRAMANI, D. B., WOLF, M., GILMORE, R. C., KATO, T., RADICIONI, G., KESIMER, M., CHUA, M., DANG, H., LIVRAGHI-BUTRICO, A., EHRE, C., DOERSCHUK, C. M., RANDELL, S. H., MATSUI, H., NAGASE, T., O'NEAL, W. K. & BOUCHER, R. C. 2019. Localization of Secretory Mucins MUC5AC and MUC5B in Normal/Healthy Human Airways. Am J Respir Crit Care Med, 199, 715-727.
PARK, M. K., CHAE, S. W., KIM, H. B., CHO, J. G. & SONG, J. J. 2014. Middle ear inflammation of rat induced by urban particles. Int J Pediatr Otorhinolaryngol, 78, 2193-7.
RAMSEY, K. A., RUSHTON, Z. L. & EHRE, C. 2016. Mucin Agarose Gel Electrophoresis: Western Blotting for High-molecular-weight Glycoproteins. J Vis Exp.
SHAO, M. X., NAKANAGA, T. & NADEL, J. A. 2004. Cigarette smoke induces MUC5AC mucin overproduction via tumor necrosis factor-alpha-converting enzyme in human airway epithelial (NCI-H292) cells. Am J Physiol Lung Cell Mol Physiol, 287, L420-7.
SMIRNOVA, M. G., GUO, L., BIRCHALL, J. P. & PEARSON, J. P. 2003. LPS up-regulates mucin and cytokine mRNA expression and stimulates mucin and cytokine secretion in goblet cells. Cell Immunol, 221, 42-9.
SONG, L., TANG, H., LIU, D., SONG, J., WU, Y., QU, S. & LI, Y. 2016. The Chronic and Short-Term Effects of Gefinitib on Airway Remodeling and Inflammation in a Mouse Model of Asthma. Cell Physiol Biochem, 38, 194-206.
STEIGER, D., FAHY, J., BOUSHEY, H., FINKBEINER, W. E. & BASBAUM, C. 1994. Use of mucin antibodies and cDNA probes to quantify hypersecretion in vivo in human airways. Am J Respir Cell Mol Biol, 10, 538-45.
TAKEYAMA, K., JUNG, B., SHIM, J. J., BURGEL, P. R., DAO-PICK, T., UEKI, I. F., PROTIN, U., KROSCHEL, P. & NADEL, J. A. 2001. Activation of epidermal growth factor receptors is responsible for mucin synthesis induced by cigarette smoke. Am J Physiol Lung Cell Mol Physiol, 280, L165-72.
THORNTON, D. J., HOLMES, D. F., SHEEHAN, J. K. & CARLSTEDT, I. 1989. Quantitation of mucus glycoproteins blotted onto nitrocellulose membranes. Anal Biochem, 182, 160-4.
VAL, S., BELADE, E., GEORGE, I., BOCZKOWSKI, J. & BAEZA-SQUIBAN, A. 2012. Fine PM induce airway MUC5AC expression through the autocrine effect of amphiregulin. Arch Toxicol, 86, 1851-9.
WAGNER, J. G., VAN DYKEN, S. J., WIERENGA, J. R., HOTCHKISS, J. A. & HARKEMA, J. R. 2003. Ozone exposure enhances endotoxin-induced mucous cell metaplasia in rat pulmonary airways. Toxicol Sci, 74, 437-46.
YU, H., LI, Q., ZHOU, X., KOLOSOV, V. P. & PERELMAN, J. M. 2011. Role of hyaluronan and CD44 in reactive oxygen species-induced mucus hypersecretion. Mol Cell Biochem, 352, 65-75.
ZHU, L., LEE, P. K., LEE, W. M., ZHAO, Y., YU, D. & CHEN, Y. 2009. Rhinovirus-induced major airway mucin production involves a novel TLR3-EGFR-dependent pathway. Am J Respir Cell Mol Biol, 40, 610-9.
ZUHDI ALIMAM, M., PIAZZA, F. M., SELBY, D. M., LETWIN, N., HUANG, L. & ROSE, M. C. 2000. Muc-5/5ac mucin messenger RNA and protein expression is a marker of goblet cell metaplasia in murine airways. Am J Respir Cell Mol Biol, 22, 253-60.